# ITGB1+ITGA11
Organism: Homo sapiens

Ligands in cell-cell communication lists:
COL10A1 (Collagen alpha-1(X) chain): listed by CellPhoneDB v5, ICELLNET v2; Adhesion by Collagen/Integrin; adhesion-adhesion; ECM interaction: COL; PMID 15147720, 26857815, 16988024, 21421911
COL11A1 (Collagen alpha-1(XI) chain): listed by CellPhoneDB v5, ICELLNET v2; Adhesion by Collagen/Integrin; adhesion-adhesion; ECM interaction: COL; PMID 15147720, 26857815, 16988024, 21421911
COL11A2 (Collagen alpha-2(XI) chain): listed by CellPhoneDB v5, ICELLNET v2; Adhesion by Collagen/Integrin; adhesion-adhesion; ECM interaction: COL; PMID 15147720, 26857815, 16988024, 21421911
COL12A1 (Collagen alpha-1(XII) chain): listed by CellPhoneDB v5, ICELLNET v2; Adhesion by Collagen/Integrin; adhesion-adhesion; ECM interaction: COL; PMID 15147720, 26857815, 16988024, 21421911
COL13A1 (Collagen alpha-1(XIII) chain): listed by CellPhoneDB v5, ICELLNET v2; Adhesion by Collagen/Integrin; adhesion-adhesion; ECM interaction: COL; PMID 15147720, 26857815, 16988024, 21421911
COL14A1 (Collagen alpha-1(XIV) chain): listed by CellPhoneDB v5, ICELLNET v2; Adhesion by Collagen/Integrin; adhesion-adhesion; ECM interaction: COL; PMID 15147720, 26857815, 16988024, 21421911
COL15A1 (Collagen alpha-1(XV) chain): listed by CellPhoneDB v5, ICELLNET v2; Adhesion by Collagen/Integrin; adhesion-adhesion; ECM interaction: COL; PMID 15147720, 26857815, 16988024, 21421911
COL16A1 (Collagen alpha-1(XVI) chain): listed by CellPhoneDB v5, ICELLNET v2; Adhesion by Collagen/Integrin; adhesion-adhesion; ECM interaction: COL; PMID 15147720, 26857815, 16988024, 21421911
COL17A1 (Collagen alpha-1(XVII) chain): listed by CellPhoneDB v5, ICELLNET v2; Adhesion by Collagen/Integrin; adhesion-adhesion; ECM interaction: COL; PMID 15147720, 26857815, 16988024, 21421911
COL18A1 (Collagen alpha-1(XVIII) chain): listed by CellPhoneDB v5, ICELLNET v2; Adhesion by Collagen/Integrin; adhesion-adhesion; ECM interaction: COL; PMID 15147720, 26857815, 16988024, 21421911
COL19A1 (Collagen alpha-1(XIX) chain): listed by CellPhoneDB v5, ICELLNET v2; Adhesion by Collagen/Integrin; adhesion-adhesion; ECM interaction: COL; PMID 15147720, 26857815, 16988024, 21421911
COL1A1 (Collagen alpha-1(I) chain): listed by CellPhoneDB v5, ICELLNET v2; Adhesion by Collagen/Integrin; adhesion-adhesion; ECM interaction: COL; PMID 15147720, 26857815, 16988024, 21421911
COL1A2 (Collagen alpha-2(I) chain): listed by CellPhoneDB v5, ICELLNET v2; Adhesion by Collagen/Integrin; adhesion-adhesion; ECM interaction: COL; PMID 15147720, 26857815, 16988024, 21421911
COL20A1 (Collagen alpha-1(XX) chain): listed by CellPhoneDB v5, ICELLNET v2; Adhesion by Collagen/Integrin; adhesion-adhesion; ECM interaction: COL; PMID 15147720, 26857815, 16988024, 21421911
COL21A1 (Collagen alpha-1(XXI) chain): listed by CellPhoneDB v5, ICELLNET v2; Adhesion by Collagen/Integrin; adhesion-adhesion; ECM interaction: COL; PMID 15147720, 26857815, 16988024, 21421911
COL22A1 (Collagen alpha-1(XXII) chain): listed by CellPhoneDB v5, ICELLNET v2; Adhesion by Collagen/Integrin; adhesion-adhesion; ECM interaction: COL; PMID 15147720, 26857815, 16988024, 21421911
COL24A1 (Collagen alpha-1(XXIV) chain): listed by CellPhoneDB v5, ICELLNET v2; Adhesion by Collagen/Integrin; adhesion-adhesion; ECM interaction: COL; PMID 15147720, 26857815, 16988024, 21421911
COL26A1 (Collagen alpha-1(XXVI) chain): listed by CellPhoneDB v5, ICELLNET v2; Adhesion by Collagen/Integrin; adhesion-adhesion; ECM interaction: COL; PMID 15147720, 26857815, 16988024, 21421911
COL27A1 (Collagen alpha-1(XXVII) chain): listed by CellPhoneDB v5, ICELLNET v2; Adhesion by Collagen/Integrin; adhesion-adhesion; ECM interaction: COL; PMID 15147720, 26857815, 16988024, 21421911
COL28A1 (Collagen alpha-1(XXVIII) chain): listed by CellPhoneDB v5, ICELLNET v2; Adhesion by Collagen/Integrin; adhesion-adhesion; ECM interaction: COL; PMID 15147720, 26857815, 16988024, 21421911
COL2A1 (Collagen alpha-1(II) chain): listed by CellPhoneDB v5, ICELLNET v2; Adhesion by Collagen/Integrin; adhesion-adhesion; ECM interaction: COL; PMID 15147720, 26857815, 16988024, 21421911
COL3A1 (Collagen alpha-1(III) chain): listed by CellPhoneDB v5, ICELLNET v2; Adhesion by Collagen/Integrin; adhesion-adhesion; ECM interaction: COL; PMID 15147720, 26857815, 16988024, 21421911
COL4A1 (Collagen alpha-1(IV) chain): listed by CellPhoneDB v5, ICELLNET v2; Adhesion by Collagen/Integrin; adhesion-adhesion; ECM interaction: COL; PMID 15147720, 26857815, 16988024, 21421911
COL4A2 (Collagen alpha-2(IV) chain): listed by CellPhoneDB v5, ICELLNET v2; Adhesion by Collagen/Integrin; adhesion-adhesion; ECM interaction: COL; PMID 15147720, 26857815, 16988024, 21421911
COL4A3 (Collagen alpha-3(IV) chain): listed by CellPhoneDB v5, ICELLNET v2; Adhesion by Collagen/Integrin; adhesion-adhesion; ECM interaction: COL; PMID 15147720, 26857815, 16988024, 21421911
COL4A4 (Collagen alpha-4(IV) chain): listed by CellPhoneDB v5, ICELLNET v2; Adhesion by Collagen/Integrin; adhesion-adhesion; ECM interaction: COL; PMID 15147720, 26857815, 16988024, 21421911
COL4A5 (Collagen alpha-5(IV) chain): listed by CellPhoneDB v5, ICELLNET v2; Adhesion by Collagen/Integrin; adhesion-adhesion; ECM interaction: COL; PMID 15147720, 26857815, 16988024, 21421911
COL4A6 (Collagen alpha-6(IV) chain): listed by CellPhoneDB v5, ICELLNET v2; Adhesion by Collagen/Integrin; adhesion-adhesion; ECM interaction: COL; PMID 15147720, 26857815, 16988024, 21421911
COL5A1 (Collagen alpha-1(V) chain): listed by CellPhoneDB v5, ICELLNET v2; Adhesion by Collagen/Integrin; adhesion-adhesion; ECM interaction: COL; PMID 15147720, 26857815, 16988024, 21421911
COL5A2 (Collagen alpha-2(V) chain): listed by CellPhoneDB v5, ICELLNET v2; Adhesion by Collagen/Integrin; adhesion-adhesion; ECM interaction: COL; PMID 15147720, 26857815, 16988024, 21421911
COL5A3 (Collagen alpha-3(V) chain): listed by CellPhoneDB v5, ICELLNET v2; Adhesion by Collagen/Integrin; adhesion-adhesion; ECM interaction: COL; PMID 15147720, 26857815, 16988024, 21421911
COL6A1 (Collagen alpha-1(VI) chain): listed by CellPhoneDB v5, ICELLNET v2; Adhesion by Collagen/Integrin; adhesion-adhesion; ECM interaction: COL; PMID 15147720, 26857815, 16988024, 21421911
COL6A2 (Collagen alpha-2(VI) chain): listed by CellPhoneDB v5, ICELLNET v2; Adhesion by Collagen/Integrin; adhesion-adhesion; ECM interaction: COL; PMID 15147720, 26857815, 16988024, 21421911
COL6A3 (Collagen alpha-3(VI) chain): listed by CellPhoneDB v5, ICELLNET v2; Adhesion by Collagen/Integrin; adhesion-adhesion; ECM interaction: COL; PMID 15147720, 26857815, 16988024, 21421911
COL6A5 (Collagen alpha-5(VI) chain): listed by CellPhoneDB v5, ICELLNET v2; Adhesion by Collagen/Integrin; adhesion-adhesion; ECM interaction: COL; PMID 15147720, 26857815, 16988024, 21421911
COL6A6 (Collagen alpha-6(VI) chain): listed by CellPhoneDB v5, ICELLNET v2; Adhesion by Collagen/Integrin; adhesion-adhesion; ECM interaction: COL; PMID 15147720, 26857815, 16988024, 21421911
COL7A1 (Collagen alpha-1(VII) chain): listed by CellPhoneDB v5, ICELLNET v2; Adhesion by Collagen/Integrin; adhesion-adhesion; ECM interaction: COL; PMID 15147720, 26857815, 16988024, 21421911
COL8A1 (Collagen alpha-1(VIII) chain): listed by CellPhoneDB v5, ICELLNET v2; Adhesion by Collagen/Integrin; adhesion-adhesion; ECM interaction: COL; PMID 15147720, 26857815, 16988024, 21421911
COL8A2 (Collagen alpha-2(VIII) chain): listed by CellPhoneDB v5, ICELLNET v2; Adhesion by Collagen/Integrin; adhesion-adhesion; ECM interaction: COL; PMID 15147720, 26857815, 16988024, 21421911
COL9A1 (Collagen alpha-1(IX) chain): listed by CellPhoneDB v5, ICELLNET v2; Adhesion by Collagen/Integrin; adhesion-adhesion; ECM interaction: COL; PMID 15147720, 26857815, 16988024, 21421911
COL9A2 (Collagen alpha-2(IX) chain): listed by CellPhoneDB v5, ICELLNET v2; Adhesion by Collagen/Integrin; adhesion-adhesion; ECM interaction: COL; PMID 15147720, 26857815, 16988024, 21421911
COL9A3 (Collagen alpha-3(IX) chain): listed by CellPhoneDB v5, ICELLNET v2; Adhesion by Collagen/Integrin; adhesion-adhesion; ECM interaction: COL; PMID 15147720, 26857815, 16988024, 21421911
FN1 (Fibronectin): listed by CellPhoneDB v5; Adhesion by Fibronectin; adhesion-adhesion